Guanine nucleotide-binding protein gamma-beta

Organism: Homo sapiens

Reactions it takes part in:
5-hydroxytryptamine receptor 4 + Guanosine triphosphate => 5-hydroxytryptamine receptor 4 + Guanosine diphosphate + Guanine nucleotide-binding protein gamma-beta + Guanine nucleotide-binding protein alpha; catalysed by Guanine nucleotide-binding protein alpha-beta-gamma
Adrenocorticotropic hormone receptor + Guanosine triphosphate => Adrenocorticotropic hormone receptor + Guanine nucleotide-binding protein alpha + Guanine nucleotide-binding protein gamma-beta + Guanosine diphosphate; catalysed by Guanine nucleotide-binding protein alpha-beta-gamma
Adenosine receptor A2a + Guanosine triphosphate => Adenosine receptor A2a + Guanosine diphosphate + Guanine nucleotide-binding protein gamma-beta + Guanine nucleotide-binding protein alpha; catalysed by Guanine nucleotide-binding protein alpha-beta-gamma
Vasopressin V2 receptor bound to G protein complex + Guanosine triphosphate => Vasopressin V2 receptor + Guanine nucleotide-binding protein alpha + Guanine nucleotide-binding protein gamma-beta + Guanosine diphosphate
Histamine H2 receptor + Guanosine triphosphate => Guanosine diphosphate + Guanine nucleotide-binding protein alpha + Guanine nucleotide-binding protein gamma-beta + Histamine H2 receptor; catalysed by Guanine nucleotide-binding protein alpha-beta-gamma
D(1A) dopamine receptor + Guanosine triphosphate => Guanosine diphosphate + D(1A) dopamine receptor + Guanine nucleotide-binding protein alpha + Guanine nucleotide-binding protein gamma-beta; catalysed by Guanine nucleotide-binding protein alpha-beta-gamma
Adenosine receptor A2b + Guanosine triphosphate => Adenosine receptor A2b + Guanosine diphosphate + Guanine nucleotide-binding protein gamma-beta + Guanine nucleotide-binding protein alpha; catalysed by Guanine nucleotide-binding protein alpha-beta-gamma
Guanine nucleotide-binding protein alpha + Guanine nucleotide-binding protein gamma-beta + Prostaglandin D2 receptor + Guanosine triphosphate => Guanine nucleotide-binding protein gamma-beta + Guanine nucleotide-binding protein alpha + Prostaglandin D2 receptor + Guanosine diphosphate
Follicle-stimulating hormone receptor bound to G protein complex + Guanosine triphosphate => Guanine nucleotide-binding protein gamma-beta + Guanine nucleotide-binding protein alpha + Follicle-stimulating hormone receptor + Guanosine diphosphate
Lutropin-choriogonadotropic hormone receptor + Guanosine triphosphate => Guanine nucleotide-binding protein alpha + Lutropin-choriogonadotropic hormone receptor + Guanosine diphosphate + Guanine nucleotide-binding protein gamma-beta; catalysed by Guanine nucleotide-binding protein alpha-beta-gamma
Prostacyclin receptor + Guanosine triphosphate => Prostacyclin receptor + Guanosine diphosphate + Guanine nucleotide-binding protein alpha + Guanine nucleotide-binding protein gamma-beta; catalysed by Guanine nucleotide-binding protein alpha-beta-gamma
5-hydroxytryptamine receptor 7 + Guanosine triphosphate => 5-hydroxytryptamine receptor 7 + Guanosine diphosphate + Guanine nucleotide-binding protein gamma-beta + Guanine nucleotide-binding protein alpha; catalysed by Guanine nucleotide-binding protein alpha-beta-gamma
5-hydroxytryptamine receptor 6 + Guanosine triphosphate => 5-hydroxytryptamine receptor 6 + Guanosine diphosphate + Guanine nucleotide-binding protein gamma-beta + Guanine nucleotide-binding protein alpha; catalysed by Guanine nucleotide-binding protein alpha-beta-gamma

Regulation:
Guanine nucleotide-binding protein alpha-beta-gamma activates (+) Guanine nucleotide-binding protein gamma-beta
Gαs activates (+) Guanine nucleotide-binding protein gamma-beta
Guanine nucleotide-binding protein gamma-beta activates (+) Proto-oncogene tyrosine-protein kinase Src

Subunits:
Guanine nucleotide-binding protein G(T) subunit gamma-T1 (GNGT1, UniProt P63211). Guanine nucleotide-binding proteins (G proteins) are involved as a modulator or transducer in various transmembrane signaling systems. The beta and gamma chains are required for the GTPase activity, for replacement of GDP by GTP, and for G protein-effector interaction.
Guanine nucleotide-binding protein G(I)/G(S)/G(T) subunit beta-1 (GNB1, UniProt P62873). Guanine nucleotide-binding proteins (G proteins) are involved as a modulator or transducer in various transmembrane signaling systems. The beta and gamma chains are required for the GTPase activity, for replacement of GDP by GTP, and for G protein-effector interaction.